Camk4: innate immunity interactions
Curated in InnateDB. Organism: Mus musculus.

Camk4 interacts with Ppp2ca (physical association). pull down, fibroblast, embryonic fibroblast cell line, PMID 17163575